L-histidine + O2 + H2O = 3-(imidazol-5-yl)pyruvate + H2O2 + NH4(+)
Rhea reaction RHEA:61228

Left side:
- L-histidine [L-histidine zwitterion]: CHEBI:57595; formula C6H9N3O2, charge 0; SMILES [NH3+][C@@H](Cc1c[nH]cn1)C(=O)[O-]
- O2 [dioxygen]: CHEBI:15379; formula O2, charge 0; SMILES O=O
- H2O [water]: CHEBI:15377; formula H2O, charge 0; SMILES O
Right side:
- 3-(imidazol-5-yl)pyruvate: CHEBI:58133; formula C6H5N2O3, charge -1; SMILES O=C([O-])C(=O)Cc1cnc[nH]1
- H2O2 [hydrogen peroxide]: CHEBI:16240; formula H2O2, charge 0; SMILES OO
- NH4(+) [ammonium]: CHEBI:28938; formula H4N, charge 1; SMILES [NH4+]
Reaction SMILES (left to right): [NH3+][C@@H](CC1=CNC=N1)C(=O)[O-].O=O.[H]O[H]>>O=C([O-])C(=O)CC1=CN=CN1.[H]OO[H].[H][N+]([H])([H])[H]
Status: approved, chemically balanced.
Gene Ontology function: GO:0001716 L-amino-acid oxidase activity
Specific form of: an L-alpha-amino acid + O2 + H2O = a 2-oxocarboxylate + H2O2 + NH4(+) (RHEA:13781)

Enzymes curated in Swiss-Prot (12 proteins, 12 organisms):
- Bothrops jararaca (Jararaca) (Bothrops jajaraca): L-amino-acid oxidase (P0DI88; experimental; PMID:18346051, PMID:19101583)
- Bothrops jararacussu (Jararacussu): L-amino-acid oxidase BjussuLAAO-II (P0DV78; experimental; PMID:30534149)
- Bothrops mattogrossensis (Pitviper) (Bothrops neuwiedi mattogrossensis): L-amino-acid oxidase (B3EWI9; experimental; PMID:22438972)
- Bothrops moojeni (Lance-headed viper) (Caissaca): L-amino-acid oxidase BmooLAAO-I (Q6TGQ8; experimental; PMID:17320169, PMID:30534149)
- Bothrops pirajai (Piraja's lancehead): L-amino-acid oxidase (P0C2D1; experimental; PMID:16809041)
- Bungarus fasciatus (Banded krait) (Pseudoboa fasciata): L-amino-acid oxidase (A8QL52; experimental; PMID:19393676)
- Calloselasma rhodostoma (Malayan pit viper) (Agkistrodon rhodostoma): L-amino-acid oxidase (P81382; experimental; PMID:8080286)
- Crotalus durissus terrificus (South American rattlesnake): L-amino acid oxidase bordonein-L (C0HJE7; experimental; PMID:31078582)
- Hebeloma cylindrosporum: L-amino-acid oxidase 4 (S4S6Z0; physiological direction left-to-right; experimental; PMID:30631897, PMID:32852125, PMID:39152524)
- Macrovipera lebetinus (Levantine viper) (Vipera lebetina): L-amino-acid oxidase (P81375; experimental; PMID:16828829)
- Ophiophagus hannah (King cobra) (Naja hannah): L-amino-acid oxidase (P81383; experimental; PMID:2044840)
- Vipera berus berus (Common viper): L-amino-acid oxidase (P0C2D7; experimental; PMID:16574513)

Literature: PMID:39152524, PMID:24738050, PMID:22490662
